A drug

Properties
- Formula: (C25H34FN3O2)2. C4H6O6
- Exact mass: 1004.5434
- Mol weight: 1005.19

Efficacy
- Antiparkinsonian, Antipsychotic

Diseases
- Parkinson disease

Targets
- HTR2A
- HTR2C

Pathways of the targets
- Neuroactive ligand-receptor interaction (hsa04080)
- Serotonergic synapse (hsa04726)

Metabolism
- Enzyme: CYP3A4, CYP3A5; CYP2J2, CYP2D6

Interactions
- DDI search

Class
- Metabolizing enzyme substrate
- DG01644  CYP2D6 substrate
- DG02954  CYP2J2 substrate
- DG01633  CYP3A/CYP3A4 substrate
- DG02913  CYP3A4 substrate
- DG02925  CYP3A5 substrate

Name of this drug: Pimavanserin tartrate (USAN)
KEGG drug D08969
Also called: Nuplazide (TN)

Classification
- Anatomical Therapeutic Chemical (ATC) classification > N NERVOUS SYSTEM > N05 PSYCHOLEPTICS > N05A ANTIPSYCHOTICS > N05AX Other antipsychotics > N05AX17 Pimavanserin
- USP drug classification > Antipsychotics > 2nd Generation/Atypical > Pimavanserin
- Drug groups > Metabolizing enzyme substrate > DG01644  CYP2D6 substrate
- Drug groups > Metabolizing enzyme substrate > DG02954  CYP2J2 substrate
- Drug groups > Metabolizing enzyme substrate > DG01633  CYP3A/CYP3A4 substrate > DG02913  CYP3A4 substrate
- Drug groups > Metabolizing enzyme substrate > DG02925  CYP3A5 substrate
- Target-based classification of drugs > G Protein-coupled receptors > Rhodopsin family > Serotonin > HTR2A
- Target-based classification of drugs > G Protein-coupled receptors > Rhodopsin family > Serotonin > HTR2C
- New drug approvals in the USA [br08319.html] > New molecular entities and new therapeutic biological products
- New drug approvals in the USA, Europe and Japan [br08328.html] > Approval dates by FDA, EMA and PMDA
- Drug metabolizing enzymes and transporters [br08309.html] > Drug metabolizing enzymes

Comment
- Treatment of psychosis in Parkinson's disease patients and in schizophrenia patients
- ATC code: N05AX17
- Product: D08969<US>

Cross-references
- CAS: 706782-28-7
- PubChem: 96025652
- ChEBI: 133014
- LigandBox: D08969
